Proto-oncogene c-Fos (FOS, UniProt P01100)

Organism: Homo sapiens

Function
Nuclear phosphoprotein which forms a tight but non-covalently linked complex with the JUN/AP-1 transcription factor. In the heterodimer, FOS and JUN/AP-1 basic regions each seems to interact with symmetrical DNA half sites. On TGF-beta activation, forms a multimeric SMAD3/SMAD4/JUN/FOS complex at the AP1/SMAD-binding site to regulate TGF-beta-mediated signaling. Has a critical function in regulating the development of cells destined to form and maintain the skeleton. It is thought to have an important role in signal transduction, cell proliferation and differentiation. In growing cells, activates phospholipid synthesis, possibly by activating CDS1 and PI4K2A. This activity requires Tyr-dephosphorylation and association with the endoplasmic reticulum.

Reactions it takes part in
MAPK14+phosphate complex + Transcription factor AP-1 + Proto-oncogene c-Fos => FOS,JUN Complex
Proto-oncogene c-Fos + Transcription factor AP-1 => FOS-JUN complex
ETS domain-containing protein Elk-1 + Proto-oncogene c-Fos => Proto-oncogene c-Fos

Regulation
Mitogen-activated protein kinase 3 with Phosphate activates (+) Proto-oncogene c-Fos
Mitogen-activated protein kinase 8 activates (+) [Transcription factor AP-1:Proto-oncogene c-Fos]